Candidate Homo sapiens genes, from OCR of the figure and alias matching: STAT3, EGF, NOTCH3
Candidate Mus musculus genes, from OCR of the figure and alias matching: Br, Stat3, Caf, Egf, Notch3

Caption: IL-6 contributes to a positive feedback cycle of growth and invasion between CAFs (myofibroblasts) and its underlying tumor (afferent pathway) and between invading tumor and the recruitment of fibroblasts to myofibroblasts (efferent pathway). Mast cells participate in this cycle through a reciprocal growth relationship with fibroblasts
Paper: Contribution of Fibroblast and Mast Cell (Afferent) and Tumor (Efferent) IL-6 Effects within the Tumor Microenvironment. Honor J. Hugo, et al. Cancer Microenviron. 2012 Apr;5(1):83-93. PMC3343200, F5
Pathway figure: IL-6 contributes to a positive feedback cycle of growth and invasion between CAFs (myofibroblasts) and its underlying tumor (afferent pathway) and between invading tumor and the recruitment of fibroblasts to myofibroblasts (efferent pathway)
